YML6 (SGD:S000004487)
Organism: Saccharomyces cerevisiae S288C
Type: Gene Ontology causal activity model

Annotated activities:
- YML6 acts in mitochondrial translation [curator inference: PMID 9151978]
- YML6 has structural constituent of ribosome [direct assay: PMID 9151978]
Other statements:
- YML6 (located in mitochondrion) [high throughput direct assay: PMID 24769239]
- YML6 (part of mitochondrial large ribosomal subunit) [direct assay: PMID 9151978]